Relations of Homo sapiens PRAMEF8 in Comparative Toxicogenomics Database, through Pathway Commons
Pathway Commons computed the links between genes from records about chemicals. Many just mean that two genes share a chemical or a treatment in the cited papers.

PRAMEF8 is affected by CGP 52608 [PMID 28238834]; N,N-diethyl-m-toluamide [PMID 27091632]; aflatoxin B1 [PMID 27153756]; fipronil [PMID 27091632]; tebuconazole [PMID 30458266].
PRAMEF8 is in a complex with RORA.